Organism: Homo sapiens
Source: UniProt tissue, tissue

Members (4):
AUP1, CSNK2A3, HTR2A, ROCK1

Category: Blood platelets